Lipoprotein biosynthesis (diacylglyceryl transfer) in Coxiella burnetii (strain CbuG_Q212) (Coxiella burnetii (strain Q212))

Class: Protein modification

Member: Phosphatidylglycerol--prolipoprotein diacylglyceryl transferase, gene lgt (CbuG_0462), UniProt B6IYW0, EC 2.5.1.145
  L-cysteinyl-[prolipoprotein] + a 1,2-diacyl-sn-glycero-3-phospho-(1'-sn-glycerol) = an S-1,2-diacyl-sn-glyceryl-L-cysteinyl-[prolipoprotein] + sn-glycerol 1-phosphate + H(+) [RHEA:56712]
  Location: Cell inner membrane; Multi-pass membrane protein
  Function: Catalyzes the transfer of the diacylglyceryl group from phosphatidylglycerol to the sulfhydryl group of the N-terminal cysteine of a prolipoprotein, the first step in the formation of mature lipoproteins.
  Evidence for the pathway: by sequence model
